SynGO synapse annotation of SNX27
GO-CAM causal activity model. Organism: Homo sapiens.
Rationale: Figure 4: Overexpression of human SNX27 promoted synaptic plasticity in hSNX27 mice. "In input-output response, a significant increase in the amplitude of the evoked excitatory postsynaptic current (eEPSC) was detected in hSNX27 Tg mice relative to WT mice (Figure 4A). In addition, paired-pulse facilitation remains unchanged in hSNX27 Tg mice compared to WT mice (Figure 4B). Consistent with input-output response, enhanced LTP at hippocampal CA1 region was observed in hSNX27 mice compared to WT mice (Figure 4C), suggesting that SNX27 overexpression increases activity-dependent synaptic plasticity in hippocampus. Furthermore, hSNX27 Tg mice showed enhanced mEPSC amplitude but unaffected mEPSC frequency compared to WT mice (Figure 5A), suggesting that SNX27 overexpression enhances the amount and/or the function of postsynaptic AMPA and NMDA receptors. However, both amplitude and frequency of mIPSC were similar between hSNX27 Tg mice and WT littermates (Figure 5B). Moreover, excitation/inhibition balance (E/I ratio) was not affected by SNX27 overexpression in hSNX27 transgenic mice (Supplementary Figure 4). Together, these results demonstrate that SNX27 overexpression enhances excitatory synaptic transmission and synaptic plasticity in hSNX27 Tg mice." Figure 6: Overexpression of Human SNX27 Affected Synapse Formation. "Enhanced synaptic function is usually accompanied by dynamic alterations in synaptic density or structure, such as the formation of new synapses or the consolidation of existing synapses (Batool et al., 2019). We first performed Nissl staining and found that SNX27 overexpression did not affect the gross morphology of cortex and hippocampus of hSNX27 Tg mice (Figure 6A). To determine whether SNX27 overexpression affects synapse formation, we consequently performed Golgi staining and found an increased density of mature synapses and a decreased number of immature synapses in hippocampal neurons of 2-month-old hSNX27 Tg mice compared with that in WT littermates (Figure 6B), suggesting that SNX27 plays a key role in regulating synaptic structure and function without affecting gross brain morphology.". Experimental description: M&M: "Human-SNX27 Tg mice overexpressing human SNX27 fused with HA under the control of the mouse Camk2a promoter were used in this study and were maintained on a C57BL/6 background."
Gene products: SNX27

Annotated activities:
1. activity of SNX27 [PMID 33330482]
   part of: regulation of synapse maturation (occurs in glutamatergic synapse (part of hippocampal formation)) [PMID 33330482]